Resvega, a Nutraceutical Preparation, Affects NFKB Pathway and Prolongs the Anti-VEGF Effect of Bevacizumab in Undifferentiated ARPE-19 Retina Cells
Resvega, a Nutraceutical Preparation, Affects NFκB Pathway and Prolongs the Anti-VEGF Effect of Bevacizumab in Undifferentiated ARPE-19 Retina Cells. Randa Sghaier, et al. Int J Mol Sci. 2022 Oct;23(19):11704. PMC9569823, F7

Schematic illustration of the novel proposed mechanisms of the anti-angiogenic impact of Resvega® (RGA), which is able to target several angiogenesis molecular pathways in human ARPE-19 retina cell model. RGA counteracts angiogenic VEGF-A production through an alteration of the AKT/PI3K and NFκB pathways. In detail, RGA reduces the regulator complex IKK controlling the downstream NFκB subunits P65 and P50 belonging and their nuclear/cytosolic localization. This new RGA-targeted pathway complements data on the impact of RGA, which we have previously demonstrated to be involved in preventing activation of the MAPK signaling pathway in ARP19 cells []. The disruption of these two important angiogenesis signaling pathways likely leads to a sensitization of retina cells to the anti-VEGF treatment, resulting in an increased ability of Avastin® to decrease VEGF-A secretion over time.
